References for The SARS9b (SARS9b) Family (TC 9.B.376)
======================================================

Meier, C., A.R. Aricescu, R. Assenberg, R.T. Aplin, R.J. Gilbert, J.M. Grimes, and D.I. Stuart. (2006). The crystal structure of ORF-9b, a lipid binding protein from the SARS coronavirus. Structure 14: 1157-1165.